# NOXA1 (NADPH oxidase activator 1)

Organism: Homo sapiens
Source: PhosphoSitePlus regulatory sites

Modified sites with a known effect (4):
- Y110 phosphorylation: RGHAAIDyTQLGLRF | function: activity, induced; molecular association, regulation | process: carcinogenesis, altered; cytoskeletal reorganization | protein binding: SH3PXD2B (induced) | PMID 20943948
- S172 phosphorylation: DQVQRRGsLPPRQVP | function: molecular association, regulation; intracellular localization; enzymatic activity, inhibited | protein binding: RAC1 (disrupted); 14-3-3 zeta (induced); NOX1 (disrupted) | note: regulates association with 14-3-3 and dissociation from Nox1, which in-turn inhibits Nox1 activity and production of ROS; prevents hyperactivation of NOX1 | PMID 17913709; 20110267
- S282 phosphorylation: VGKQAPLsPGLPAMG | function: molecular association, regulation | protein binding: RAC1 (disrupted); NOX1 (disrupted) | note: prevents hyperactivation of NOX1 | PMID 20110267
- S461 phosphorylation: VPAGPRMsGAPGRLP | function: molecular association, regulation; intracellular localization; enzymatic activity, inhibited | protein binding: 14-3-3 zeta (induced) | note: regulates association with 14-3-3 and dissociation from Nox1, which in-turn inhibits Nox1 activity and production of ROS | PMID 17913709

Protein type: Activator
UniProt: Q86UR1
